Cofactor metabolism in Homo sapiens (Human)

Class: Cofactor metabolism

Member: Nicotinamide N-methyltransferase, gene NNMT, UniProt P40261, EC 2.1.1.1
  nicotinamide + S-adenosyl-L-methionine => 1-methylnicotinamide + S-adenosyl-L-homocysteine [RHEA:23884] PMID:21823666, PMID:23455543, PMID:8182091, PMID:31043742
  Regulation: Inactivated by deimination on Arg-132.
  Location: Cytoplasm
  Evidence for the pathway: curator inference (PMID:21823666, PMID:23455543)
